source (SBML model, repository sybila/biodivine-boolean-models) (part 2 of 2)

Organism: Homo sapiens

- EDN1-homo_complex_nucleus (csa36): level 1 if sa1003 = 1 and sa1003 = 1; otherwise 0
   inputs: EDN1 (activates)
   PMID 15568807
   PMID:15568807
- eifcomp_complex: level 1 if sa1424 = 1 and sa985 = 1; otherwise 0
   inputs: Nsp9_nucleus (activates), EIF4H (activates)
   PMID 32353859
   PMID:32353859
- COPS_complex_nucleus (csa40): level 1 if sa1090 = 1 and sa1089 = 1 and sa1087 = 1 and sa1086 = 1 and sa1088 = 1 and sa1091 = 1; otherwise 0
   inputs: COPS2 (activates), COPS4 (activates), COPS5 (activates), COPS6 (activates), COPS7A (activates), COPS8 (activates)
   PMID 16045761, PMID 19295130, PMID 26186194, PMID 28514442, PMID 27173435, PMID 22939629
   [COPS4]PMID:16045761, 19295130, 26186194, 28514442, 27173435, 22939629, 22863883, 26344197 [COPS5]PMID:19615732, 18850735, 16045761, 21145461, 19295130, 28514442, 27173435, 16624822, 23408908, 22939629, 22863883, 26344197, 10903862, 26976604 [COPS6] PMID:10903862, 26344197, 22863883, 22939629, 27173435, 28514442, 26186194, 19295130, 21145461, 16045761, 19615732 [COPS7A] PMID:19295130, 26186194, 26496610, 28514442, 12628923, 27833851, 22939629, 22863883, 26344197, 10903862 [COPS8] PMID:16045761, 26186194, 28514442, 27173435, 11967155, 22939629, 22863883, 26344197, 9707402
- EDN1-homo_complex_nucleus (csa42): level 1 if csa36 = 1 and sa1086 = 1; otherwise 0
   inputs: EDN1-homo_complex_nucleus (csa36) (activates), COPS6 (activates)
   PMID 16169070
   PMID:16169070
- EDN1-homo_complex_nucleus (csa43): level 1 if csa36 = 1 and sa1108 = 1; otherwise 0
   inputs: EDN1-homo_complex_nucleus (csa36) (activates), UBQLN4 (activates)
   PMID 16713569
   PMID:16713569
- EDN1-homo_complex_endoplasmic reticulum (csa39): level 1 if csa36 = 1; otherwise 0
   inputs: EDN1-homo_complex_nucleus (csa36) (activates)
   PMID 16713569
   PMID:16713569
- TAT-HIV_complex: level 1 if sa981 = 1 and sa1063 = 1; otherwise 0
   inputs: GTF2F2 (activates), TAT (activates)
   PMID 8934526
   PMID:8934526
- dcafcomp_complex: level 1 if sa1424 = 1 and sa983 = 1; otherwise 0
   inputs: Nsp9_nucleus (activates), DCAF7 (activates)
   PMID 32353859
   PMID:32353859
- SPARTcomp_complex: level 1 if sa970 = 1 and sa1071 = 1; otherwise 0
   inputs: SPART (activates), AIFM1 (activates)
   PMID 19765186
   PMID:19765186
- pathogen_complex: level 1 if sa1257 = 1 and a7c94 = 1 and sa1374 = 1 and sa1376 = 1 and sa1378 = 1; otherwise 0
   inputs: Nsp10_cell (activates), Nsp9_cell (activates), Nsp16 (activates), NEMF (activates), Nsp14_cell (activates)
   doi: 10.1101/2020.03.31.019216 doi: 10.1101/2020.04.17.047498 doi: 10.1101/2020.04.26.061705 doi: 10.1101/2020.06.17.156455
- HCTcomp_complex: level 1 if sa1228 = 1 and sa1237 = 1; otherwise 0
   inputs: CA12 (activates), Hydrochlorothiazide_drug (activates)
   PMID 19119014
   Pubmed:19119014
- FOCADcomp_complex: level 1 if sa1318 = 1 and sa1183 = 1 and sa997 = 1; otherwise 0
   inputs: FOCAD (activates), Nsp7 (activates), Nsp8 (activates)
   doi: 10.1101/2020.06.17.156455
- spartcomp_complex: level 1 if sa970 = 1 and a7c94 = 1; otherwise 0
   inputs: SPART (activates), Nsp9_cell (activates)
   PMID 32353859
   PMID:32353859
- RNArecognition_complex: level 1 if csa83 = 1 and sa1253 = 1; otherwise 0
   inputs: homodimer_complex (activates), ssRNAoligo_rna (activates)
   PMID 19153232
- mat2bcomp_complex: level 1 if a7c94 = 1 and sa962 = 1; otherwise 0
   inputs: Nsp9_cell (activates), MAT2B (activates)
   PMID 32353859
   10.1038/s41586-020-2286-9 PMID:32353859 Taxonomy ID:2697049
- SAdComp2_complex: level 1 if sa1122 = 1 and sa1146 = 1; otherwise 0
   inputs: MAT2A (activates), S-Adenosylmethionine_drug (activates)
   PMID 12660248, PMID 12023972, PMID 11596649
   PMID:12660248, 12023972, 11596649
- PTGScomp_complex: level 1 if sa1153 = 1 and sa1143 = 1; otherwise 0
   inputs: PTGS2 (activates), Rofecoxib_drug (activates)
   PMID 20724158, PMID 20166930, PMID 11752352, PMID 11398914, PMID 10693877, PMID 10555907
   PMID: 20724158, 20166930, 11752352, 11398914, 10693877,10555907, 10580458, 10566562, 10643177
- RHOA7comp_complex: level 1 if sa1305 = 1 and sa1183 = 1; otherwise 0
   inputs: RHOA (activates), Nsp7 (activates)
   PMID 32353859
   Pubmed:32353859
- MAT_complex: level 1 if sa1123 = 1 and sa1122 = 1 and sa962 = 1; otherwise 0
   inputs: MAT1A (activates), MAT2A (activates), MAT2B (activates)
   PMID 28514442, PMID 26186194, PMID 27548429, PMID 25416956, PMID 22863883, PMID 21516116
   [MAT1A] PMID:28514442, 26186194 [MAT2A] PMID:28514442, 27548429, 26186194, 25416956, 22863883, 21516116, 12671891
- NEC1_complex: level 1 if sa962 = 1 and sa1132 = 1; otherwise 0
   inputs: MAT2B (activates), PCSK1 (activates)
   PMID 25544563
   PMID:25544563
- AIFMFlaComp_complex: level 1 if sa1071 = 1 and sa1166 = 1; otherwise 0
   inputs: AIFM1 (activates), Flavin adenine dinucleotide_drug (activates)
   PMID 17016423, PMID 17139284, PMID 10592235
   PMID:17016423, 17139284, 10592235
- EDNRASitaComp_complex: level 1 if sa1116 = 1 and sa1169 = 1; otherwise 0
   inputs: EDNRA (activates), Sitaxentan_drug (activates)
   PMID 17472992, PMID 11752352, PMID 11849873, PMID 11728166, PMID 11447307, PMID 11704565
   PMID:17472992, 11752352, 11849873, 11728166, 11447307, 11704565, 10961375
- EDNRAmbComp_complex: level 1 if sa1116 = 1 and sa1172 = 1; otherwise 0
   inputs: EDNRA (activates), Ambrisentan_drug (activates)
   PMID 20811346, PMID 19920913, PMID 19601701, PMID 19389876
   PMID:20811346, 19920913, 19601701, 19389876
- EDNRAcetComp_complex: level 1 if sa1116 = 1 and sa1180 = 1; otherwise 0
   inputs: EDNRA (activates), Acetylsalicylic acid_drug (activates)
   PMID 10727528
   PMID:10727528
- EDNRMacComp_complex: level 1 if sa1116 = 1 and sa1177 = 1; otherwise 0
   inputs: EDNRA (activates), Macitentan_drug (activates)
   PMID 24261583, PMID 22862294, PMID 22458347
   PMID:24261583, 22862294, 22458347
- SPcomp_complex: level 1 if sa1337 = 1 and sa1340 = 1; otherwise 0
   inputs: SEPSECS (activates), Pyridoxal phosphate_simple_molecule (activates)
   PMID 17194211, PMID 11481605
   Pubmed:17194211 Pubmed:11481605
- MYCBPcomp_complex: level 1 if sa1184 = 1 and sa1219 = 1; otherwise 0
   inputs: Nsp12 (activates), MYCBP2 (activates)
   PMID 32353859
   PUBMED:32353859
- SBNOcomp_complex: level 1 if sa1184 = 1 and sa1195 = 1; otherwise 0
   inputs: Nsp12 (activates), SBNO1 (activates)
   PMID 32353859
   Pubmed:32353859
- s389_complex: level 1 if sa1184 = 1 and sa1198 = 1; otherwise 0
   inputs: Nsp12 (activates), BCKDK (activates)
   PMID 32353859
   Pubmed:32353859
- ADPcomp_complex: level 1 if sa1198 = 1 and sa1201 = 1; otherwise 0
   inputs: BCKDK (activates), ADP_simple_molecule (activates)
   PMID 17016423, PMID 17139284, PMID 10592235
   Pubmed:17016423 Pubmed:17139284 Pubmed:10592235
- dcafznf_complex: level 1 if sa964 = 1 and sa983 = 1; otherwise 0
   inputs: ZNF503 (activates), DCAF7 (activates)
   PMID 27705803
   PMID:27705803
- RBMcomp_complex: level 1 if sa1184 = 1 and sa1210 = 1; otherwise 0
   inputs: Nsp12 (activates), RBM41 (activates)
   PMID 32353859
   Pubmed:32353859
- ZNFcomp_complex: level 1 if sa1184 = 1 and sa1204 = 1; otherwise 0
   inputs: Nsp12 (activates), ZNF318 (activates)
   PMID 32353859
   Pubmed:32353859
- LARPcomp_complex: level 1 if sa1184 = 1 and sa1213 = 1; otherwise 0
   inputs: Nsp12 (activates), LARP4B  (activates)
   PMID 32353859
   PUBMED:32353859
- SRP54comp_complex: level 1 if sa997 = 1 and sa1369 = 1 and sa1372 = 1; otherwise 0
   inputs: Nsp8 (activates), SRP54 (activates), SRP19 (activates)
   PMID 32353859
   Pubmed:32353859
- ZC3H7Acomp_complex: level 1 if sa1184 = 1 and sa1216 = 1; otherwise 0
   inputs: Nsp12 (activates), ZC3H7A  (activates)
   PMID 32353859
   Pubmed:32353859
- NECINsComp_complex: level 1 if sa1132 = 1 and sa1160 = 1; otherwise 0
   inputs: PCSK1 (activates), Insulin (activates)
   PMID 17016423, PMID 17139284
   PMID:17016423, 17139284
- SCARB1_complex: level 1 if sa1225 = 1 and sa1183 = 1; otherwise 0
   inputs: SCARB1 (activates), Nsp7 (activates)
   PMID 32353859
   Pubmed:32353859
- CA12comp_complex: level 1 if sa1183 = 1 and sa1228 = 1; otherwise 0
   inputs: Nsp7 (activates), CA12 (activates)
   doi: 10.1101/2020.06.17.156455
- ZonisamideComp_complex: level 1 if sa1228 = 1 and sa1231 = 1; otherwise 0
   inputs: CA12 (activates), Zonisamide_drug (activates)
   PMID 19703035, PMID 18782051, PMID 18537527, PMID 17762320, PMID 17582922
   Pubmed:19703035 Pubmed:18782051 Pubmed:18537527 Pubmed:17762320 Pubmed:17582922
- EAcomp_complex: level 1 if sa1228 = 1 and sa1234 = 1; otherwise 0
   inputs: CA12 (activates), Ellagic Acid_drug (activates)
   PMID 20185318
   Pubmed:20185318
- HFTcomp_complex: level 1 if sa1228 = 1 and sa1241 = 1; otherwise 0
   inputs: CA12 (activates), Hydroflumethiazide_drug (activates)
   PMID 19119014
   Pubmed:19119014
- BZcomp_complex: level 1 if sa1228 = 1 and sa1244 = 1; otherwise 0
   inputs: CA12 (activates), Benzthiazide_drug (activates)
   PMID 19119014
   Pubmed:19119014
- AP2A2comp_complex: level 1 if sa1257 = 1 and sa1392 = 1; otherwise 0
   inputs: Nsp10_cell (activates), AP2A2 (activates)
   PMID 32353859
   Pubmed:32353859
- Fibrillin_complex_human host (csa51): level 1 if csa8 = 1 and sa1139 = 1 and sa1431 = 1; otherwise 0
   inputs: Fibrillin_complex_human host (csa8) (activates), ELN (activates), PLG (activates)
   PMID 21001709, PMID 10544250, PMID 10825173
   PMID:10825173, 10544250
- RofecoxibComp_complex: level 1 if sa1139 = 1 and sa1143 = 1; otherwise 0
   inputs: ELN (activates), Rofecoxib_drug (activates)
   PMID 17620346, PMID 16679386
   PMID: 17620346, 16679386
- NspComp_complex: level 1 if sa997 = 1 and a7c94 = 1; otherwise 0
   inputs: Nsp8 (activates), Nsp9_cell (activates)
   PMID 14962394
   PMID:14962394
- NECENVComp_complex: level 1 if sa1132 = 1 and sa1163 = 1; otherwise 0
   inputs: PCSK1 (activates), ENV (activates)
   PMID 8940009
   PMID:8940009
- NADHcomp_complex: level 1 if sa1260 = 1 and sa1264 = 1; otherwise 0
   inputs: CYB5R3 (activates), NADH_simple_molecule (activates)
   PMID 17341833, PMID 17401193, PMID 17040106, PMID 17082011, PMID 16814740
   Pubmed:17341833 Pubmed:17401193 Pubmed:17040106 Pubmed:17082011 Pubmed:16814740
- CYB5R3comp_complex: level 1 if sa1260 = 1 and sa1183 = 1; otherwise 0
   inputs: CYB5R3 (activates), Nsp7 (activates)
   PMID 32353859
   PMID: 32353859
- FADcomp_complex: level 1 if sa1260 = 1 and sa1269 = 1; otherwise 0
   inputs: CYB5R3 (activates), FAD_simple_molecule (activates)
   PMID 17016423, PMID 17139284, PMID 10592235
   Pubmed:17016423 Pubmed:17139284 Pubmed:10592235
- COMT_complex: level 1 if sa1277 = 1 and sa1183 = 1; otherwise 0
   inputs: COMT (activates), Nsp7 (activates)
   PMID 32353859
   Pubmed:32353859
- GDPcomp_complex: level 1 if sa1270 = 1 and sa1274 = 1; otherwise 0
   inputs: RALA (activates), GDP_simple_molecule (activates)
   PMID 10592235
   Pubmed:10592235
- RALAcomp_complex: level 1 if sa1270 = 1 and sa1183 = 1; otherwise 0
   inputs: RALA (activates), Nsp7 (activates)
   PMID 32353859
   PMID:32353859
- TCcomp_complex: level 1 if sa1277 = 1 and sa1281 = 1; otherwise 0
   inputs: COMT (activates), Tolcapone_drug (activates)
   PMID 20502133, PMID 19503773, PMID 17063156, PMID 18046910, PMID 15697329, PMID 12538800
   Pubmed:20502133 Pubmed:19503773 Pubmed:17063156 Pubmed:18046910 Pubmed:15697329 Pubmed:12538800 Pubmed:11752352 Pubmed:11873938 Pubmed:10882160 Pubmed:9917075
- NCcomp_complex: level 1 if sa1277 = 1 and sa1284 = 1; otherwise 0
   inputs: COMT (activates), Entacapone_drug (activates)
   PMID 12876237, PMID 12538800, PMID 11752352, PMID 11939936, PMID 11873938, PMID 11440283
   Pubmed:12876237 Pubmed:12538800 Pubmed:11752352 Pubmed:11939936 Pubmed:11873938 Pubmed:11440283 Pubmed:10981253 Pubmed:10439935 Pubmed:9808337 Pubmed:10882160
- DCcomp_complex: level 1 if sa1277 = 1 and sa1287 = 1; otherwise 0
   inputs: COMT (activates), 3,5-Dinitrocatechol_drug (activates)
   PMID 17016423, PMID 17139284, PMID 10592235
   Pubmed:17016423 Pubmed:17139284 Pubmed:10592235
- ACcomp_complex: level 1 if sa1277 = 1 and sa1290 = 1; otherwise 0
   inputs: COMT (activates), Ademetionine_drug (activates)
   PMID 20196537, PMID 18486144
   Pubmed:20196537 Pubmed:18486144
- DNCcomp_complex: level 1 if sa1277 = 1 and sa1293 = 1; otherwise 0
   inputs: COMT (activates), (3,4-DIHYDROXY-2-NITROPHENYL)(PHENYL)METHANONE_drug (activates)
   PMID 10592235
   Pubmed:10592235
- MCcomp_complex: level 1 if sa1277 = 1 and sa1296 = 1; otherwise 0
   inputs: COMT (activates), 2-Methoxyestradiol_drug (activates)
   PMID 1170911
   Pubmed:1170911
- RAB7comp_complex: level 1 if sa1300 = 1 and sa1183 = 1; otherwise 0
   inputs: RAB7A (activates), Nsp7 (activates)
   PMID 32353859
- RGcomp_complex_cell (csa99): level 1 if sa1300 = 1 and sa1274 = 1; otherwise 0
   inputs: RAB7A (activates), GDP_simple_molecule (activates)
   PMID 10592235
   Pubmed:10592235
- SScomp_complex: level 1 if sa1408 = 1 and sa1412 = 1; otherwise 0
   inputs: SIRT5 (activates), Suramin_drug (activates)
   PMID 17355872
- RGcomp_complex_cell (csa101): level 1 if sa1305 = 1 and sa1274 = 1; otherwise 0
   inputs: RHOA (activates), GDP_simple_molecule (activates)
   PMID 17016423, PMID 17139284, PMID 10592235
   Pubmed:17016423 Pubmed:17139284 Pubmed:10592235
- nek9comp_complex: level 1 if sa1424 = 1 and sa979 = 1; otherwise 0
   inputs: Nsp9_nucleus (activates), NEK9 (activates)
   PMID 32353859
   PMID:32353859
- MPHOSPHcomp_complex: level 1 if sa997 = 1 and sa1312 = 1; otherwise 0
   inputs: Nsp8 (activates), MPHOSPH10 (activates)
   PMID 32353859
   Pubmed:32353859
- ACSLcomp_complex: level 1 if sa1247 = 1 and sa1183 = 1; otherwise 0
   inputs: ACSL3 (activates), Nsp7 (activates)
   PMID 32353859
   Pubmed:32353859
- IMercomp_complex: level 1 if sa1395 = 1 and sa1402 = 1; otherwise 0
   inputs: IMPDH2 (activates), Mercaptopurine_drug (activates)
   PMID 18506437, PMID 11752352
   Pubmed:18506437 Pubmed:11752352
- MRPScomp_complex: level 1 if sa1325 = 1 and sa997 = 1 and sa1328 = 1; otherwise 0
   inputs: MRPS5 (activates), Nsp8 (activates), MRPS2 (activates)
   PMID 32353859
   Pubmed:32353859
- IRcomp_complex: level 1 if sa1395 = 1 and sa1405 = 1; otherwise 0
   inputs: IMPDH2 (activates), Ribavirin_drug (activates)
   PMID 17139284, PMID 17016423
   Pubmed:17016423 Pubmed:17139284
- LOXcomp_complex: level 1 if sa1138 = 1 and sa1127 = 1 and sa1431 = 1; otherwise 0
   inputs: FBLN5 (activates), LOXL1 (activates), PLG (activates)
   PMID 21001709, PMID 14745449
   PMID:14745449
- SEPSECScomp_complex: level 1 if sa997 = 1 and sa1337 = 1; otherwise 0
   inputs: Nsp8 (activates), SEPSECS (activates)
   PMID 32353859
   Pubmed:32353859
- NOL10comp_complex: level 1 if sa997 = 1 and sa1343 = 1; otherwise 0
   inputs: Nsp8 (activates), NOL10 (activates)
   PMID 32353859
   Pubmed:32353859
- SRP72comp_complex: level 1 if sa1346 = 1 and sa1183 = 1; otherwise 0
   inputs: SRP72 (activates), Nsp7 (activates)
   PMID 32353859
   Pubmed:32353859
- NLcomp_complex: level 1 if sa1349 = 1 and sa1353 = 1; otherwise 0
   inputs: NARS2 (activates), L-Asparagine_simple_molecule (activates)
   PMID 16753178, PMID 12874385
   Pubmed:16753178 Pubmed:12874385 Formula: C4H8N2O3 | CAS: 70-47-3
- SIRT5comp_complex: level 1 if sa1378 = 1 and sa1408 = 1; otherwise 0
   inputs: Nsp14_cell (activates), SIRT5 (activates)
   PMID 32353859
   Pubmed:32353859
- AATFcomp_complex: level 1 if sa997 = 1 and sa1330 = 1; otherwise 0
   inputs: Nsp8 (activates), AATF (activates)
   PMID 32353859
   Pubmed:32353859
- INPDH2comp_complex: level 1 if sa1426 = 1 and sa1395 = 1; otherwise 0
   inputs: Nsp14_nucleus (activates), IMPDH2 (activates)
   PMID 32353859
   Pubmed:32353859
- DDX10comp_complex: level 1 if sa997 = 1 and sa1366 = 1; otherwise 0
   inputs: Nsp8 (activates), DDX10 (activates)
   PMID 32353859
   Pubmed:32353859
- TCFcomp_complex: level 1 if sa1184 = 1 and sa1207 = 1; otherwise 0
   inputs: Nsp12 (activates), TCF12 (activates)
   PMID 32353859
   Piubmed:32353859
- ERGIC1comp_complex: level 1 if sa1429 = 1 and sa1383 = 1; otherwise 0
   inputs: Nsp10_nucleus (activates), ERGIC1 (activates)
   PMID 32353859
   Pubmed:32353859
- GFERcomp_complex: level 1 if sa1386 = 1 and sa1257 = 1; otherwise 0
   inputs: GFER (activates), Nsp10_cell (activates)
   PMID 32353859
   Pubmed:32353859
- FGCOMP_complex: level 1 if sa1386 = 1 and sa1269 = 1; otherwise 0
   inputs: GFER (activates), FAD_simple_molecule (activates)
   PMID 10592235
   Pubmed:10592235
- AP2M1comp_complex: level 1 if sa1257 = 1 and sa1380 = 1; otherwise 0
   inputs: Nsp10_cell (activates), AP2M1 (activates)
   PMID 32353859
   Pubmed:32353859
- IMcomp_complex: level 1 if sa1395 = 1 and sa1398 = 1; otherwise 0
   inputs: IMPDH2 (activates), Mycophenolic acid_drug (activates)
   PMID 17496727
- NGDNcomp_complex: level 1 if sa997 = 1 and sa1358 = 1; otherwise 0
   inputs: Nsp8 (activates), NGDN (activates)
   PMID 32353859
   Pubmed:32353859
- CCDCcomp_complex: level 1 if sa997 = 1 and sa1315 = 1; otherwise 0
   inputs: Nsp8 (activates), CCDC86 (activates)
   PMID 32353859
   Pubmed:32353859
- MEPCEcomp_complex: level 1 if sa997 = 1 and sa1361 = 1 and sa1364 = 1; otherwise 0
   inputs: Nsp8 (activates), MEPCE (activates), LARP7 (activates)
   PMID 32353859, PMID 29845934, PMID 26725010, PMID 24778252, PMID 18483487, PMID 17643375
   PUBMED:32353859 Pubmed:29845934 Pubmed:26725010 Pubmed:24778252 Pubmed:18483487 Pubmed:17643375
- homodimer_complex: level 1 if a7c94 = 1; otherwise 0
   inputs: Nsp9_cell (activates)
   PMID 19153232
   https://pubmed.ncbi.nlm.nih.gov/19153232/
- NARS2comp_complex: level 1 if sa997 = 1 and sa1349 = 1; otherwise 0
   inputs: Nsp8 (activates), NARS2 (activates)
- ZNF250comp_complex: level 1 if sa1426 = 1 and sa1415 = 1; otherwise 0
   inputs: Nsp14_nucleus (activates), ZNF250 (activates)
- PEG10comp_complex: level 1 if sa1378 = 1 and sa1418 = 1; otherwise 0
   inputs: Nsp14_cell (activates), PEG10 (activates)
- EDN1: level 1 if sa1006 = 1 or sa1006 = 1; otherwise 0
   inputs: EDN1_rna (activates)
   PMID 20837776, PMID 20837776
   10.1096/fj.10-161612 PMID:20837776 PMID:20837776
- EDN1_rna: level 1 if sa983 = 1; otherwise 0
   inputs: DCAF7 (activates)
   PMID 27880803
   https://doi.org/10.1371/journal.pone.0166984 PMID:27880803
- virus_replication_phenotype: level 1 if csa64 = 1; otherwise 0
   inputs: Nsp7812_complex_cell (csa64) (activates)
- Neutrophil_activation_phenotype: level 1 if csa85 = 1; otherwise 0
   inputs: pathogen_complex (activates)
- Mycophenolic acid_drug: level 1 if sa1401 = 1; otherwise 0
   inputs: Mycophenolate mofetil_drug (activates)
   PMID 15570183
   PubMed:15570183
- PLG: level 1 if sa1431 = 1 and sa1432 = 1 and sa1434 = 1; otherwise 0
   inputs: PLG (activates), PLAT (activates), Nafamostat_drug (activates)
   PMID 5006793